One subsystem of Ankrah2021 - Genome scale metabolic model of Drosophila gut microbe Acetobacter tropicalis (BioModels MODEL2002040004), a genome-scale metabolic model of Acetobacter tropicalis: 19 reactions and 52 genes.

reaction | equation | compartment | EC | gene rule | PMID
Inorganic diphosphatase | H2O + Diphosphate -> H+ + 2 Phosphate | cytoplasm | 3.6.1.1 | AtDm6_3555 | -
ATP synthase (four protons for one ATP) (periplasm) | ADP [cytoplasm] + 4 H+ [periplasm] + Phosphate [cytoplasm] -> ATP [cytoplasm] + H2O [cytoplasm] + 3 H+ [cytoplasm] | several | 3.6.3.14 | AtDm6_2172 and AtDm6_2170 and AtDm6_2169 and AtDm6_0198 and AtDm6_0197 and AtDm6_0196 and AtDm6_0195 and AtDm6_0194 and AtDm6_2171 and AtDm6_2168 | -
Cytochrome oxidase bo3 (ubiquinol-8: 4 protons) (periplasm) | 4 H+ [cytoplasm] + 0.5 O2 [cytoplasm] + Ubiquinol-8 [cytoplasm] -> H2O [cytoplasm] + 4 H+ [periplasm] + Ubiquinone-8 [cytoplasm] | several | - | AtDm6_2202 and AtDm6_2203 and AtDm6_2204 and AtDm6_2205 | -
Cytochrome oxidase bd (ubiquinol-8: 2 protons) | 2 H+ [cytoplasm] + 0.5 O2 [cytoplasm] + Ubiquinol-8 [cytoplasm] -> H2O [cytoplasm] + 2 H+ [periplasm] + Ubiquinone-8 [cytoplasm] | several | 1.10.3.- | AtDm6_2205 or AtDm6_2203 or AtDm6_2202 or AtDm6_2204 or AtDm6_0987 or AtDm6_2593 or AtDm6_0988 or AtDm6_1147 or AtDm6_1344 or AtDm6_1483 or AtDm6_1481 or AtDm6_0986 or AtDm6_3080 or AtDm6_3081 or AtDm6_0985 | -
NADH dehydrogenase (ubiquinone-8 ) | H+ + NADH + Ubiquinone-8 -> NAD+ + Ubiquinol-8 | cytoplasm | 1.6.99.3 | AtDm6_0624 or AtDm6_2562 or AtDm6_2563 | -
NADH dehydrogenase (demethylmenaquinone-8 & 0 protons) | 2-Demethylmenaquinone 8 + H+ + NADH -> 2-Demethylmenaquinol 8 + NAD+ | cytoplasm | 1.6.99.3 | AtDm6_2563 or AtDm6_0624 or AtDm6_2563 | -
NADH dehydrogenase (ubiquinone-8 & 3 protons) (periplasm) | 4 H+ [cytoplasm] + NADH [cytoplasm] + Ubiquinone-8 [cytoplasm] -> 3 H+ [periplasm] + NAD+ [cytoplasm] + Ubiquinol-8 [cytoplasm] | several | 1.6.5.3 | AtDm6_2316 and AtDm6_2312 and AtDm6_2315 and AtDm6_2306 and AtDm6_2309 and AtDm6_2317 and AtDm6_2308 and AtDm6_1417 and AtDm6_2310 and AtDm6_2318 and AtDm6_2313 and AtDm6_2314 and AtDm6_2311 and AtDm6_2307 | -
NADH dehydrogenase (demethylmenaquinone-8 & 3 protons) (periplasm) | 2-Demethylmenaquinone 8 [cytoplasm] + 4 H+ [cytoplasm] + NADH [cytoplasm] -> 2-Demethylmenaquinol 8 [cytoplasm] + 3 H+ [periplasm] + NAD+ [cytoplasm] | several | 1.6.5.3 | AtDm6_2316 and AtDm6_2312 and AtDm6_2315 and AtDm6_2306 and AtDm6_2309 and AtDm6_2317 and AtDm6_2308 and AtDm6_1417 and AtDm6_2310 and AtDm6_2318 and AtDm6_2313 and AtDm6_2314 and AtDm6_2311 and AtDm6_2307 | -
Thioredoxin reductase (NADPH) | H+ + NADPH + Oxidized thioredoxin -> NADP+ + Reduced thioredoxin | cytoplasm | 1.8.1.9 | AtDm6_0663 or AtDm6_2369 | -
Hydrogenase (ubiquinone-8: 2 protons) (periplasm) | H2 [cytoplasm] + 2 H+ [cytoplasm] + Ubiquinone-8 [cytoplasm] -> 2 H+ [periplasm] + Ubiquinol-8 [cytoplasm] | several | 1.10.3.- | AtDm6_2593 and AtDm6_0987 and AtDm6_1374 | -
NAD(P) transhydrogenase (periplasm) | 2 H+ [periplasm] + NADH [cytoplasm] + NADP+ [cytoplasm] -> 2 H+ [cytoplasm] + NAD+ [cytoplasm] + NADPH [cytoplasm] | several | 1.6.1.2, 1.6.1.1 | AtDm6_2433 | -
NAD transhydrogenase | NAD+ + NADPH -> NADH + NADP+ | cytoplasm | 1.6.1.2 | AtDm6_2433 | -
Polyphosphate kinase | ATP + Diphosphate -> ADP + Inorganic triphosphate | cytoplasm | 2.7.4.1 | AtDm6_0341 | -
Polyphosphate kinase | ATP + Phosphate -> ADP + Diphosphate | cytoplasm | 2.7.4.1 | AtDm6_0341 | -
Pyruvate oxidase | H2O + Pyruvate + Ubiquinone-8 -> Acetate + CO2 + Ubiquinol-8 | cytoplasm | 1.2.2.2, 1.2.5.1 | AtDm6_0763 | -
Succinate dehydrogenase (irreversible) | Ubiquinone-8 + Succinate -> Fumarate + Ubiquinol-8 | cytoplasm | 1.3.99.1 | (AtDm6_1146 and AtDm6_1147) or (AtDm6_1144 and AtDm6_1145) | -
CYTBD2 | 2 H+ [cytoplasm] + Menaquinol 8 [cytoplasm] + 0.5 O2 [cytoplasm] -> H2O [cytoplasm] + 2 H+ [periplasm] + Menaquinone 8 [cytoplasm] | several | 1.10.3.- | AtDm6_1344 or AtDm6_1483 or AtDm6_2205 or AtDm6_0987 or AtDm6_2593 or AtDm6_1481 or AtDm6_2203 or AtDm6_0988 or AtDm6_1147 or AtDm6_2202 or AtDm6_2204 | -
NADH dehydrogenase (menaquinone-8 & 0 protons) | H+ + Menaquinone 8 + NADH -> Menaquinol 8 + NAD+ | cytoplasm | 1.6.99.3 | AtDm6_0624 or AtDm6_2562 or AtDm6_2563 | -
NADH dehydrogenase (menaquinone-8 & 3 protons) (periplasm) | 4 H+ [cytoplasm] + Menaquinone 8 [cytoplasm] + NADH [cytoplasm] -> 3 H+ [periplasm] + Menaquinol 8 [cytoplasm] + NAD+ [cytoplasm] | several | 1.6.5.3 | AtDm6_2316 and AtDm6_2312 and AtDm6_2315 and AtDm6_2306 and AtDm6_2309 and AtDm6_2317 and AtDm6_2308 and AtDm6_1417 and AtDm6_2310 and AtDm6_2318 and AtDm6_2313 and AtDm6_2314 and AtDm6_2311 and AtDm6_2307 | -

Subsystem: Oxidative Phosphorylation